MNXR116718: RXN-11123.c

Reaction: pyochelinyl-[PchF non-ribosomal peptide synthase] (MNXM11168) + H2O (WATER) = pyochelin I (MNXM727817) + a [PchF non-ribosomal peptide synthase protein] (MNXM8992)
Mass and charge balanced.
Compounds:
- pyochelinyl-[PchF non-ribosomal peptide synthase] (MNXM11168; metacycM:Pyochelinyl-PchF), C28H39N5O10PS3*2, charge -1, SMILES [*]N[C@@H](COP(=O)([O-])OCC(C)(C)[C@@H](O)C(=O)NCCC(=O)NCCSC(=O)[C@@H]1CS[C@H]([C@H]2CSC(C3=CC=CC=C3O)=N2)N1C)C([*])=O
- H2O (WATER; mnx:WATER), H2O, charge 0, SMILES [H]O[H]
- pyochelin I (MNXM727817; chebi:67183), C14H16N2O3S2, charge 0, SMILES CN1[C@@H]([C@H]2CSC(C3=CC=CC=C3O)=N2)SC[C@H]1C(=O)O
- a [PchF non-ribosomal peptide synthase protein] (MNXM8992; metacycM:PchF), C14H25N3O8PS*2, charge -1, SMILES [*]N[C@@H](COP(=O)([O-])OCC(C)(C)[C@@H](O)C(=O)NCCC(=O)NCCS)C([*])=O

The same reaction in each source database:
- MetaCyc RXN-11123: pyochelinyl-[PchF non-ribosomal peptide synthase] + H2O => pyochelin + a [PchF non-ribosomal peptide synthase protein] + H+
- ModelSEED rxn21415 (RXN-11123.c): H2O + CPD-12091 = H+ + Pyochelin + PchF
